Syp (MGI:MGI:98467)
Organism: Mus musculus
Type: Gene Ontology causal activity model

Annotated activities:
- Syp has SH2 domain binding [direct assay: PMID 18706977]
- Syp has identical protein binding; input Syp [physical interaction: PMID 18706977]
- Syp acts causally upstream of or within chemical synaptic transmission [author statement supported by traceable reference: PMID 12271488]
- Syp acts causally upstream of or within obsolete cellular response to organic substance [direct assay: PMID 18497889]
- Syp acts causally upstream of or within endocytosis [author statement supported by traceable reference: PMID 12271488]
- Syp has protein binding; input Arfip2 [physical interaction: PMID 18706977]
- Syp has protein binding; input Syngr3 [physical interaction: PMID 18706977]
- Syp has protein binding; input Rnd2 [physical interaction: PMID 18706977]
- Syp has protein binding; input Pld4 [physical interaction: PMID 18706977]
- Syp has protein binding; input Stmn3 [physical interaction: PMID 18706977]
- Syp has protein binding; input Scamp1 [physical interaction: PMID 18706977]
- Syp has protein binding; input Vamp2 [physical interaction: PMID 18706977]
- Syp has syntaxin-1 binding [sequence orthology: PMID 7553862]
Other statements:
- Syp (located in excitatory synapse (part of hippocampal neuron)) [direct assay: PMID 16980967]
- Syp (located in membrane) [direct assay: PMID 18706977]
- Syp (located in neuromuscular junction) [direct assay: PMID 20826656]
- Syp (located in neuron projection terminus (part of dentate gyrus; part of neuron)) [direct assay: PMID 12074840]
- Syp (located in neuron projection terminus (part of eye photoreceptor cell; part of retina outer plexiform layer)) [direct assay: PMID 12115694]
- Syp (located in perinuclear region of cytoplasm) [direct assay: PMID 17046993]
- Syp (located in presynapse) [direct assay: PMID 31787876]
- Syp (located in presynaptic active zone) [sequence orthology: PMID 17310244]
- Syp (located in presynaptic membrane (part of organ of Corti; part of cochlear outer hair cell)) [direct assay: PMID 15328414]
- Syp (located in synapse (part of main olfactory bulb external plexiform layer)) [direct assay: PMID 18706977]
- Syp (located in synapse (part of main olfactory bulb internal plexiform layer)) [direct assay: PMID 18706977]
- Syp (located in synapse (part of neuron; part of hippocampus)) [direct assay: PMID 10712642]
- Syp (located in synapse (part of photoreceptor cell)) [direct assay: PMID 23704327]
- Syp (located in synapse (part of retina inner plexiform layer)) [direct assay: PMID 18279309]
- Syp (located in synapse (part of retina)) [direct assay: PMID 18706977]
- Syp (located in synapse) [direct assay: PMID 14622577]
- Syp (located in synaptic vesicle (part of brain)) [direct assay: PMID 16407767]
- Syp (located in synaptic vesicle membrane) [author statement supported by traceable reference: PMID 12271488]
- Syp (located in synaptic vesicle membrane) [direct assay: PMID 15071120]
- Syp (located in synaptic vesicle) [direct assay: PMID 12202822]
- Syp (located in terminal bouton (part of hippocampus)) [direct assay: PMID 20203623]
- Syp (located in terminal bouton) [direct assay: PMID 29350434]